A compound

Properties:
* Formula: C29H42N7O18P3S
* Exact mass: 901.1520
* Mol weight: 901.67

Reactions:
* this compound + H2O <=> 3-Oxo-5,6-dehydrosuberyl-CoA semialdehyde (R09836, EC 3.3.2.12)
* 2-(1,2-Epoxy-1,2-dihydrophenyl)acetyl-CoA <=> this compound (R09837, EC 5.3.3.18)

Pathways:
* Phenylalanine metabolism (map00360)
* Metabolic pathways (map01100)
* Microbial metabolism in diverse environments (map01120)

Modules:
* Phenylacetate degradation, phenylaxetate => acetyl-CoA/succinyl-CoA (M00878)

Name of this compound: 2-Oxepin-2(3H)-ylideneacetyl-CoA
KEGG compound C19975

Cross-references:
* PubChem: 135626441
